MNXR193880: reaction in the MetaNetX namespace

Reaction: arsenic trypanothione + 2 H2O = trypanothione + arsenous acid
Mass and charge balanced.
Compounds:
- arsenic trypanothione (MNXM1132887; metacycM:CPD-24388), C27H49AsN9O11S2, charge 1, SMILES [NH3+][C@@H](CCC(=O)N[C@H]1CS[As](O)SC[C@H](NC(=O)CC[C@H]([NH3+])C(=O)[O-])C(=O)NCC(=O)NCCC[NH2+]CCCCNC(=O)CNC1=O)C(=O)[O-]
- H2O (WATER; mnx:WATER), H2O, charge 0, SMILES [H]O[H]
- trypanothione (MNXM1596; chebi:58290), C27H50N9O10S2, charge 1, SMILES [NH3+][C@@H](CCC(=O)N[C@@H](CS)C(=O)NCC(=O)NCCCC[NH2+]CCCNC(=O)CNC(=O)[C@H](CS)NC(=O)CC[C@H]([NH3+])C(=O)[O-])C(=O)[O-]
- arsenous acid (MNXM739275; chebi:49900), H3AsO3, charge 0, SMILES [H]O[As](O[H])O[H]

The same reaction in each source database:
- MetaCyc RXN-22397: arsenous acid + trypanothione => arsenic trypanothione + 2 H2O
